A KEGG ortholog group

Reactions catalysed
* 2'-Aminobiphenyl-2,3-diol + Oxygen <=> 2-Hydroxy-6-oxo-(2'-aminophenyl)-hexa-2,4-dienoate (R05415)

Pathways
* Dioxin degradation (map00621)
* Metabolic pathways (map01100)
* Microbial metabolism in diverse environments (map01120)
* Degradation of aromatic compounds (map01220)

Modules
* Carbazole degradation, carbazole => 2-oxopent-4-enoate + anthranilate (M00544)

Functional classification
* Dioxygenases [br01602.html] > Dioxygenases in aromatic ring cleavage

The ortholog described above: 2'-aminobiphenyl-2,3-diol 1,2-dioxygenase, small subunit
KEGG ortholog K15754
Symbol: carBa
EC: 1.13.11.-

Cross-references
* GO: 0018561

References
* Sato SI et al. Cloning of genes involved in carbazole degradation of Pseudomonas sp. strain CA10: nucleotide sequences of genes and characterization of meta-cleavage enzymes and hydrolase. J Bacteriol 179:4841-9 (1997) PMID:9244273
* Sato SI et al. Identification and characterization of genes encoding carbazole 1,9a-dioxygenase in Pseudomonas sp. strain CA10. J Bacteriol 179:4850-8 (1997) PMID:9244274
